6-O-trans-keto-mycolyl-trehalose-6-phosphate (cpd26590) in ModelSEED biochemistry

formula C98H187O17P, charge -2, mass 1682.0; SMILES CCCCCCCCCCCCCCCCCCCCCCCCCCC(C(=O)OC[C@H]1O[C@H](O[C@H]2O[C@H](COP(=O)([O-])[O-])[C@@H](O)[C@H](O)[C@H]2O)[C@H](O)[C@@H](O)[C@@H]1O)[C@H](O)CCCCCCCCCCCCCCCCC1CC1C(C)CCCCCCCCCCCCCCCCC(=O)C(C)CCCCCCCCCCCCCCCCC; InChIKey WFTJPLICCFEYDD-UQWWGAJESA-L

Synonyms: 6-O-trans-keto-mycolyl-trehalose 6-phosphate

MetaCyc CPD1G-774

Formed in:
- Trehalose 6-phosphate + 6-O-trans-keto-mycolyl-beta-D-mannopyranosyl-1-phosphoheptaprenol <=> D-mannopyranosyl-1-phosphoheptaprenol + 6-O-trans-keto-mycolyl-trehalose-6-phosphate (rxn26703)
Consumed in:
- H2O + 6-O-trans-keto-mycolyl-trehalose-6-phosphate => Phosphate + trehalose-trans-keto-mono-mycolate (rxn26564, EC 3.1.3.12)